# 3-Hydroxykynurenine
KEGG compound C02794
Also called: 3-Hydroxy-DL-kynurenine

## Properties
* Formula: C10H12N2O4
* Exact mass: 224.0797
* Mol weight: 224.21

## Comment
* 3-Hydroxy-L-kynurenine

## Cross-references
* CAS: 2147-61-7
* PubChem: 5745
* ChEBI: 1547
* NIKKAJI: J257.323G
